Equation: (2E)-geranyl diphosphate + H2O = (S)-linalool + diphosphate
Left side:
- (2E)-geranyl diphosphate [geranyl diphosphate(3−)]: CHEBI:58057; formula C10H17O7P2, charge -3; SMILES CC(C)=CCC/C(C)=C/COP(=O)([O-])OP(=O)([O-])[O-]
- H2O [water]: CHEBI:15377; formula H2O, charge 0; SMILES O
Right side:
- (S)-linalool: CHEBI:98; formula C10H18O, charge 0; SMILES C=C[C@@](C)(O)CCC=C(C)C
- diphosphate [diphosphate(3−)]: CHEBI:33019; formula HO7P2, charge -3; SMILES O=P([O-])([O-])OP(=O)([O-])O
Reaction SMILES (left to right): CC(C)=CCC/C(C)=C/COP(=O)([O-])OP(=O)([O-])[O-].[H]O[H]>>C=C[C@@](C)(O)CCC=C(C)C.O=P([O-])([O-])OP(=O)([O-])O
Status: approved, chemically balanced.
Specific form of: (2E)-geranyl diphosphate + H2O = linalool + diphosphate (RHEA:68708)

Enzymes curated in Swiss-Prot (10 proteins, 7 organisms):
- Arabidopsis thaliana (Mouse-ear cress): TPS14 (Q84UV0; physiological direction left-to-right; experimental; PMID:12566586)
- Cannabis sativa (Hemp) (Marijuana): TPS18VF (A0A4Y5QWA6; physiological direction left-to-right; experimental; PMID:31138625); TPS19BL (A0A4Y5QZ62; physiological direction left-to-right; experimental; PMID:31138625)
- Hedychium coronarium (White butterfly ginger-lily): TPS8 (U5PZT6; physiological direction left-to-right; experimental; PMID:25056927)
- Selaginella moellendorffii (Gemmiferous spikemoss) (Kungiselaginella moellendorffii): SELMODRAFT_413294 (D8RNZ9; experimental; PMID:22908266)
- Zea mays (Maize): TPS11 (Q1EG72; physiological direction left-to-right; experimental; PMID:18524777); TPS2 (Q29VN2; physiological direction left-to-right; experimental; PMID:27662898); TPS6 (Q5GJ60; physiological direction left-to-right; experimental; PMID:18524777)
- Clarkia breweri (Fairy fans) (Eucharidium breweri): LIS (Q96376)
- Oryza sativa subsp. japonica (Rice): LIS (Q6ZH94; by similarity)

Literature: PMID:22908266, PMID:8768373, PMID:11532177, PMID:7864636

Enzyme classification: EC 4.2.3.25, S-linalool synthase
Gene Ontology function: GO:0034007 S-linalool synthase activity
Cross-references: MetaCyc 4.2.3.25-RXN; KEGG R07631
Rhea entry RHEA:24116.
